Caption: Metabolic pathway involving genes present for egg count per gram of feces (EPG) and famacha (FAM) traits
Paper: Genomic regions and pathways associated with gastrointestinal parasites resistance in Santa Inês breed adapted to tropical climate. Mariana Piatto Berton, et al. J Anim Sci Biotechnol. 2017;8:73. PMC5584554, F7
Pathway figure: Metabolic pathway involving genes present for egg count per gram of feces (EPG) and famacha (FAM) traits
